N/A, Hepatotoxicity, Hepatopathy, including a constellation of observable effects
Key event 139, AOP-Wiki

Level of organisation: Tissue
Component: object Liver Diseases (D008107), action occurrence
Upstream events: Activation, Long term AHR receptor driven direct and indirect gene expression changes; Changes/Inhibition, Cellular Homeostasis and Apoptosis
Downstream events: Alterations, Cellular proliferation / hyperplasia
Taxa (evidence): Mammalia sp. AVB-2011 (high)

Part of:
- Sustained AhR Activation leading to Rodent Liver Tumours (AOP 41, as key event)

How it works:
As defined in NTP (2006a), toxic hepatopathy consists of a constellation of different histological observations including, but not limited to, hepatocyte hypertrophy, multinucleated hepatocytes, inflammation, pigmentation, steatosis, portal fibrosis, bile duct cysts, cholangiofibrosis, mitochondrial injury, necrosis, fibrosis, and porphyria, as well as bile duct and oval cell hyperplasia (Boverhof et al., 2005; Chang et al., 2005; Hailey et al., 2005; Jones and Greig, 1975; NTP, 2006a; NTP, 2006b; NTP, 2006c; NTP, 2006d; NTP, 2006e; NTP, 2006f; Walker et al., 2006; Simon et al., 2009).
In this AOP, Hepatotoxicity/Hepatopathy is distinguished from Cellular Proliferation/Hyperplasia as the histological observations that comprise toxic hepatopathy but without bile duct hyperplasia and oval cell hyperplasia.

How it is measured or detected:
As noted, Hepatotoxicity/Hepatopathy includes the histologically observed effects that comprise toxic hepatopathy save the proliferative effects. Necrosis and inflammation are not observed after 52 weeks of DLC administration but occur during the second year of treatment and are observed at the 2-year termination of the NTP cancer bioassays. Necrosis and inflammation are observed at lower doses than those at which tumors were observed (Hailey et al., 2005). Damage to hepatocytes and cytotoxicity are common features of these histopathological changes. This provides empirical support for the hypothesis that regenerative repair may be a contributor to the proliferative response and the adverse effects observed at the higher TCDD dosages.

Taxonomic applicability:
The relationship of this constellation of organ-level effects to hepatocellular cancer is well established in mammalian species; for example, steatosis and nonalcoholic steatohepatitis increase the risk of liver cancer in humans and rodents (Ip and Wang, 2014; Nakamura and Terauchi, 2013). Sustained AHR activation induces steatosis and could act in a similar fashion.

References:
Boverhof, D.R., Burgoon, L.D., Tashiro, C., Chittim, B., Harkema, J.R., Jump, D.B., Zacharewski, T.R., 2005. Temporal and dose-dependent hepatic gene expression patterns in mice provide new insights into TCDD-Mediated hepatotoxicity. Toxicol. Sci. 85, 1048-1063.
Chang, H., Wang, Y.J., Chang, L.W., Lin, P., 2005. A histochemical and pathological study on the interrelationship between TCDD-induced AhR expression, AhR activation, and hepatotoxicity in mice. J. Toxicol. Environ. Heal. A. 68, 1567-1579.
Hailey, J.R., Walker, N.J., Sells, D.M., Brix, A.E., Jokinen, M.P., Nyska, A., 2005. Clas- sification of proliferative hepatocellular lesions in harlan sprague-dawley rats chronically exposed to dioxin-like compounds. Toxicol. Pathol. 33, 165-174.
Ip, B.C., Wang, X.-D., 2014. Non-alcoholic steatohepatitis and hepatocellular carci- noma: implications for lycopene intervention. Nutrients 6, 124-162.
Jones, G., Greig, J.B., 1975. Pathological changes in the liver of mice given 2,3,7,8-tetrachlorodibenzo-p-dioxin. Experientia 31, 1315-1317.
Nakamura, A., Terauchi, Y., 2013. Lessons from mouse models of high-fat diet- induced NAFLD. Int. J. Mol. Sci. 14, 21240-21257.
NTP, 2006a. NTP technical report on the toxicology and carcinogenesis studies of 2,3,7,8-tetrachlorodibenzo-p-dioxin (TCDD) (CAS No. 1746-01-6) in female Harlan Sprague-Dawley rats (Gavage Studies). Natl. Toxicol. Program Tech. Rep. Ser. 4-232.
NTP, 2006b. NTP toxicology and carcinogenesis studies of 2,3,4,7,8- Pentachlorodibenzofuran (PeCDF) (CAS No. 57117-31-4) in female Harlan Sprague-Dawley rats (Gavage studies). Natl. Toxicol. Program Tech. Rep. Ser. 1-198.
NTP, 2006c. NTP toxicology and carcinogenesis studies of 3,3',4,4',5- pentachlorobiphenyl (PCB 126) (CAS No. 57465-28-8) in female Harlan Sprague-Dawley rats (Gavage Studies). Natl. Toxicol. Program Tech. Rep. Ser. 4-246.
NTP, 2006d. NTP technical report on the toxicology and carcinogenesis studies of 2,2',4,4',5,5'-hexachlorobiphenyl (PCB 153) (CAS No. 35065-27-1) in female Harlan Sprague-Dawley rats (Gavage studies). Natl. Toxicol. Program Tech. Rep. Ser. 4-168.
NTP, 2006e. NTP toxicology and carcinogenesis studies of a binary mixture of 3,3' ,4,4' ,5-Pentachlorobiphenyl (PCB 126) (CAS No. 57465-28-8) and 2,20,4,40,5,50-Hexachlorobiphenyl (PCB 153) (CAS No. 35065-27-1) in female Harlan Sprague-Dawley rats (Gavage studies). Natl. Toxicol. Program Tech. Rep. Ser. 1-258.
NTP, 2006f. NTP toxicology and carcinogenesis studies of a mixture of 2,3,7,8- tetrachlorodibenzo-p-dioxin (TCDD) (CAS No. 1746-01-6), 2,3,4,7,8- pentachlorodibenzofuran (PeCDF) (CAS No. 57117-31-4), and 3,3',,4,4' ,5- pentachlorobiphenyl (PCB 126) (CAS No. 57465-28-8) in female Harlan Sprague-Dawley rats (Gavage studies). Natl. Toxicol. Program Tech. Rep. Ser. 1-180.
Simon, T., Aylward, L.L., Kirman, C.R., Rowlands, J.C., Budinsky, R.A., 2009. Estimates of cancer potency of 2,3,7,8-tetrachlorodibenzo(p)dioxin using linear and nonlinear dose-response modeling and toxicokinetics. Toxicol. Sci. 112, 490-506.
Walker, N.J., Wyde, M.E., Fischer, L.J., Nyska, A., Bucher, J.R., 2006. Comparison of chronic toxicity and carcinogenicity of 2,3,7,8-tetrachlorodibenzo-p-dioxin (TCDD) in 2-year bioassays in female Sprague-Dawley rats. Mol. Nutr. Food Res. 50, 934-944.